Text mining of the figure suggests these Homo sapiens genes: ST2, IL33, AREG, STAT3, SMAD2, SMAD3, STAT6, TRPV4, PIEZO1, SUCNR1, RICTOR, RHOA, CTNNB1, ALOX15, ARG1

Caption: Cytokine- and mechanotransduction-driven programming of pro-fibrotic M2 macrophages in kidney fibrosis. This figure illustrates the major cytokine, metabolic, and mechanical signaling pathways that drive M2 macrophage polarization and stabilize pro-fibrotic phenotypes in the injured kidney. Th2 cytokines IL-4 and IL-13 initiate classical M2 programming by activating the JAK–STAT6 pathway, inducing transcription factors such as IRF4 and KLF4, and promoting the expression of M2 markers including ARG1, FIZZ1, YM1, and MRC1. STAT6 signaling also upregulates transglutaminase 2 (TG2), which enhances ALOX15 expression and 15(S)-HETE production and increases ECM stiffness, further reinforcing M2 activation. Persistent IL-10 and TGF-β feedback loops prolong STAT6 activity, converting an initially reparative response into chronic pro-fibrotic signaling. Epithelial-derived IL-33 additionally amplifies the Th2 cytokine milieu by activating ILC2s through the ST2 receptor, increasing IL-5, IL-13, and AREG production and promoting sustained M2 polarization. Meanwhile, TGF-β–Smad2/3 and IL-10–STAT3 pathways suppress pro-inflammatory programs and stimulate fibroblast activation, establishing a self-reinforcing IL-10– and TGF-β–rich microenvironment. Integrin–FAK–RhoA signaling and mechanosensitive channels such as Piezo1 and TRPV4 increase actomyosin tension and Ca2+ influx, driving YAP/TAZ nuclear translocation. Nuclear YAP/TAZ interacts with TEAD, Smad, and β-catenin to amplify TGF-β–Smad and Wnt pathways, enhancing M2 gene expression and sustaining fibrotic programming
Paper: Macrophage Plasticity and Regulatory Networks During the Transition from Inflammation to Fibrosis in the Kidney. Yehun Moon, et al. Life (Basel). 2026 Jan;16(1). PMC12842797, F1
Pathway figure: Cytokine- and mechanotransduction-driven programming of pro-fibrotic M2 macrophages in kidney fibrosis
